3,4',5-trihydroxystilbene biosynthesis: steps and enzymes across species

Class: Phytoalexin biosynthesis. Curated in 13 organisms.

Sub-pathway: 3,4',5-trihydroxystilbene from trans-4-coumarate
Step 1 of 2:
- 4-coumarate--CoA ligase 1 (EC 6.2.1.12), 4 proteins: (E)-4-coumarate + ATP + CoA = (E)-4-coumaroyl-CoA + AMP + diphosphate; (E)-4-coumarate + ATP + H(+) = (E)-4-coumaroyl-AMP + diphosphate; (E)-4-coumaroyl-AMP + CoA = (E)-4-coumaroyl-CoA + AMP + H(+)
- 4-coumarate--CoA ligase 2 (EC 6.2.1.12), 3 proteins: (E)-4-coumarate + ATP + CoA = (E)-4-coumaroyl-CoA + AMP + diphosphate; (E)-4-coumarate + ATP + H(+) = (E)-4-coumaroyl-AMP + diphosphate; (E)-4-coumaroyl-AMP + CoA = (E)-4-coumaroyl-CoA + AMP + H(+)
- 4-coumarate--CoA ligase (EC 6.2.1.12), 2 proteins: (E)-4-coumarate + ATP + CoA = (E)-4-coumaroyl-CoA + AMP + diphosphate; (E)-4-coumarate + ATP + H(+) = (E)-4-coumaroyl-AMP + diphosphate; (E)-4-coumaroyl-AMP + CoA = (E)-4-coumaroyl-CoA + AMP + H(+)
- 4-coumarate--CoA ligase 1 (EC 6.2.1.12, 6.2.1.34), 2 proteins: (E)-4-coumarate + ATP + CoA = (E)-4-coumaroyl-CoA + AMP + diphosphate; (E)-caffeate + ATP + CoA = (E)-caffeoyl-CoA + AMP + diphosphate; (E)-ferulate + ATP + CoA = (E)-feruloyl-CoA + AMP + diphosphate; (E)-4-coumarate + ATP + H(+) = (E)-4-coumaroyl-AMP + diphosphate; (E)-4-coumaroyl-AMP + CoA = (E)-4-coumaroyl-CoA + AMP + H(+); (E)-caffeate + ATP + H(+) = (E)-caffeoyl-AMP + diphosphate; (E)-caffeoyl-AMP + CoA = (E)-caffeoyl-CoA + AMP + H(+); (E)-ferulate + ATP + H(+) = (E)-feruloyl-AMP + diphosphate; (E)-feruloyl-AMP + CoA = (E)-feruloyl-CoA + AMP + H(+)
- 4-coumarate--CoA ligase 3 (EC 6.2.1.12, 6.2.1.34), 2 proteins: (E)-4-coumarate + ATP + CoA = (E)-4-coumaroyl-CoA + AMP + diphosphate; (E)-caffeate + ATP + CoA = (E)-caffeoyl-CoA + AMP + diphosphate; (E)-ferulate + ATP + CoA = (E)-feruloyl-CoA + AMP + diphosphate; (E)-4-coumarate + ATP + H(+) = (E)-4-coumaroyl-AMP + diphosphate; (E)-4-coumaroyl-AMP + CoA = (E)-4-coumaroyl-CoA + AMP + H(+); (E)-caffeate + ATP + H(+) = (E)-caffeoyl-AMP + diphosphate; (E)-caffeoyl-AMP + CoA = (E)-caffeoyl-CoA + AMP + H(+); (E)-ferulate + ATP + H(+) = (E)-feruloyl-AMP + diphosphate; (E)-feruloyl-AMP + CoA = (E)-feruloyl-CoA + AMP + H(+)
- 4-coumarate--CoA ligase 2 (EC 6.2.1.12, 6.2.1.-), 1 protein: (E)-4-coumarate + ATP + CoA = (E)-4-coumaroyl-CoA + AMP + diphosphate; (E)-4-coumarate + ATP + H(+) = (E)-4-coumaroyl-AMP + diphosphate; (E)-4-coumaroyl-AMP + CoA = (E)-4-coumaroyl-CoA + AMP + H(+); (E)-caffeate + ATP + CoA = (E)-caffeoyl-CoA + AMP + diphosphate; (E)-caffeate + ATP + H(+) = (E)-caffeoyl-AMP + diphosphate; (E)-caffeoyl-AMP + CoA = (E)-caffeoyl-CoA + AMP + H(+)
- 4-coumarate--CoA ligase 4 (EC 6.2.1.12, 6.2.1.34, 6.2.1.-), 1 protein: (E)-sinapate + ATP + CoA = (E)-sinapoyl-CoA + AMP + diphosphate; (E)-4-coumarate + ATP + CoA = (E)-4-coumaroyl-CoA + AMP + diphosphate; (E)-caffeate + ATP + CoA = (E)-caffeoyl-CoA + AMP + diphosphate; (E)-ferulate + ATP + CoA = (E)-feruloyl-CoA + AMP + diphosphate; (E)-sinapate + ATP + H(+) = (E)-sinapoyl-AMP + diphosphate; (E)-sinapoyl-AMP + CoA = (E)-sinapoyl-CoA + AMP + H(+); (E)-4-coumarate + ATP + H(+) = (E)-4-coumaroyl-AMP + diphosphate; (E)-4-coumaroyl-AMP + CoA = (E)-4-coumaroyl-CoA + AMP + H(+); (E)-caffeate + ATP + H(+) = (E)-caffeoyl-AMP + diphosphate; (E)-caffeoyl-AMP + CoA = (E)-caffeoyl-CoA + AMP + H(+); (E)-ferulate + ATP + H(+) = (E)-feruloyl-AMP + diphosphate; (E)-feruloyl-AMP + CoA = (E)-feruloyl-CoA + AMP + H(+)
- Probable 4-coumarate--CoA ligase 1 (EC 6.2.1.12), 1 protein: (E)-4-coumarate + ATP + CoA = (E)-4-coumaroyl-CoA + AMP + diphosphate; (E)-4-coumarate + ATP + H(+) = (E)-4-coumaroyl-AMP + diphosphate; (E)-4-coumaroyl-AMP + CoA = (E)-4-coumaroyl-CoA + AMP + H(+)
- Probable 4-coumarate--CoA ligase 2 (EC 6.2.1.12), 1 protein: (E)-4-coumarate + ATP + CoA = (E)-4-coumaroyl-CoA + AMP + diphosphate; (E)-4-coumarate + ATP + H(+) = (E)-4-coumaroyl-AMP + diphosphate; (E)-4-coumaroyl-AMP + CoA = (E)-4-coumaroyl-CoA + AMP + H(+)
- Probable 4-coumarate--CoA ligase 3 (EC 6.2.1.12), 1 protein: (E)-4-coumarate + ATP + CoA = (E)-4-coumaroyl-CoA + AMP + diphosphate; (E)-4-coumarate + ATP + H(+) = (E)-4-coumaroyl-AMP + diphosphate; (E)-4-coumaroyl-AMP + CoA = (E)-4-coumaroyl-CoA + AMP + H(+)
- 4-coumarate-CoA ligase 1 (EC 6.2.1.12), 1 protein: (E)-4-coumarate + ATP + CoA = (E)-4-coumaroyl-CoA + AMP + diphosphate
- 4-coumarate-CoA ligase 2 (EC 6.2.1.12), 1 protein: (E)-4-coumarate + ATP + CoA = (E)-4-coumaroyl-CoA + AMP + diphosphate
- 4-coumarate--CoA ligase 2 (EC 6.2.1.12, 6.2.1.34), 1 protein: (E)-ferulate + ATP + CoA = (E)-feruloyl-CoA + AMP + diphosphate; (E)-4-coumarate + ATP + CoA = (E)-4-coumaroyl-CoA + AMP + diphosphate; (E)-caffeate + ATP + CoA = (E)-caffeoyl-CoA + AMP + diphosphate; (E)-cinnamate + ATP + CoA = (E)-cinnamoyl-CoA + AMP + diphosphate; (E)-ferulate + ATP + H(+) = (E)-feruloyl-AMP + diphosphate; (E)-feruloyl-AMP + CoA = (E)-feruloyl-CoA + AMP + H(+); (E)-4-coumarate + ATP + H(+) = (E)-4-coumaroyl-AMP + diphosphate; (E)-4-coumaroyl-AMP + CoA = (E)-4-coumaroyl-CoA + AMP + H(+); (E)-caffeate + ATP + H(+) = (E)-caffeoyl-AMP + diphosphate; (E)-caffeoyl-AMP + CoA = (E)-caffeoyl-CoA + AMP + H(+)
- 4-coumarate--CoA ligase 4 (EC 6.2.1.12, 6.2.1.34), 1 protein: (E)-4-coumarate + ATP + CoA = (E)-4-coumaroyl-CoA + AMP + diphosphate; (E)-ferulate + ATP + CoA = (E)-feruloyl-CoA + AMP + diphosphate; (E)-caffeate + ATP + CoA = (E)-caffeoyl-CoA + AMP + diphosphate; (E)-cinnamate + ATP + CoA = (E)-cinnamoyl-CoA + AMP + diphosphate; (E)-4-coumarate + ATP + H(+) = (E)-4-coumaroyl-AMP + diphosphate; (E)-4-coumaroyl-AMP + CoA = (E)-4-coumaroyl-CoA + AMP + H(+); (E)-caffeate + ATP + H(+) = (E)-caffeoyl-AMP + diphosphate; (E)-caffeoyl-AMP + CoA = (E)-caffeoyl-CoA + AMP + H(+); (E)-ferulate + ATP + H(+) = (E)-feruloyl-AMP + diphosphate; (E)-feruloyl-AMP + CoA = (E)-feruloyl-CoA + AMP + H(+)
- 4-coumarate--CoA ligase 5 (EC 6.2.1.12, 6.2.1.34), 1 protein: (E)-ferulate + ATP + CoA = (E)-feruloyl-CoA + AMP + diphosphate; (E)-4-coumarate + ATP + CoA = (E)-4-coumaroyl-CoA + AMP + diphosphate; (E)-sinapate + ATP + CoA = (E)-sinapoyl-CoA + AMP + diphosphate; (E)-caffeate + ATP + CoA = (E)-caffeoyl-CoA + AMP + diphosphate; (E)-cinnamate + ATP + CoA = (E)-cinnamoyl-CoA + AMP + diphosphate; (E)-ferulate + ATP + H(+) = (E)-feruloyl-AMP + diphosphate; (E)-feruloyl-AMP + CoA = (E)-feruloyl-CoA + AMP + H(+); (E)-4-coumarate + ATP + H(+) = (E)-4-coumaroyl-AMP + diphosphate; (E)-4-coumaroyl-AMP + CoA = (E)-4-coumaroyl-CoA + AMP + H(+); (E)-sinapate + ATP + H(+) = (E)-sinapoyl-AMP + diphosphate; (E)-sinapoyl-AMP + CoA = (E)-sinapoyl-CoA + AMP + H(+); (E)-caffeate + ATP + H(+) = (E)-caffeoyl-AMP + diphosphate; (E)-caffeoyl-AMP + CoA = (E)-caffeoyl-CoA + AMP + H(+)
- 4-coumarate:CoA ligase 1 (EC 6.2.1.12, 6.2.1.-, 6.2.1.25), 1 protein: (E)-4-coumarate + ATP + CoA = (E)-4-coumaroyl-CoA + AMP + diphosphate; (E)-caffeate + ATP + CoA = (E)-caffeoyl-CoA + AMP + diphosphate; benzoate + ATP + CoA = benzoyl-CoA + AMP + diphosphate; (E)-cinnamate + ATP + CoA = (E)-cinnamoyl-CoA + AMP + diphosphate; (E)-ferulate + ATP + CoA = (E)-feruloyl-CoA + AMP + diphosphate
- Trans-cinnamate:CoA ligase, peroxisomal (EC 6.2.1.-, 6.2.1.12), 1 protein: (E)-4-coumarate + ATP + CoA = (E)-4-coumaroyl-CoA + AMP + diphosphate; (E)-caffeate + ATP + CoA = (E)-caffeoyl-CoA + AMP + diphosphate; (E)-cinnamate + ATP + CoA = (E)-cinnamoyl-CoA + AMP + diphosphate
- 4-coumarate--CoA ligase 2 (EC 6.2.1.12, 6.2.1.-, 6.2.1.34), 1 protein: (E)-4-coumarate + ATP + CoA = (E)-4-coumaroyl-CoA + AMP + diphosphate; (E)-caffeate + ATP + CoA = (E)-caffeoyl-CoA + AMP + diphosphate; (E)-ferulate + ATP + CoA = (E)-feruloyl-CoA + AMP + diphosphate; (E)-cinnamate + ATP + CoA = (E)-cinnamoyl-CoA + AMP + diphosphate; (E)-4-coumarate + ATP + H(+) = (E)-4-coumaroyl-AMP + diphosphate; (E)-4-coumaroyl-AMP + CoA = (E)-4-coumaroyl-CoA + AMP + H(+); (E)-caffeate + ATP + H(+) = (E)-caffeoyl-AMP + diphosphate; (E)-caffeoyl-AMP + CoA = (E)-caffeoyl-CoA + AMP + H(+); (E)-ferulate + ATP + H(+) = (E)-feruloyl-AMP + diphosphate; (E)-feruloyl-AMP + CoA = (E)-feruloyl-CoA + AMP + H(+)
Step 2 of 2:
- Stilbene synthase 1 (EC 2.3.1.95), 2 proteins: 4-coumaroyl-CoA + 3 malonyl-CoA + 3 H(+) = trans-resveratrol + 4 CO2 + 4 CoA
- Stilbene synthase 3 (EC 2.3.1.95), 2 proteins: 4-coumaroyl-CoA + 3 malonyl-CoA + 3 H(+) = trans-resveratrol + 4 CO2 + 4 CoA
- Putative stilbene synthase 2 (EC 2.3.1.95), 1 protein: 4-coumaroyl-CoA + 3 malonyl-CoA + 3 H(+) = trans-resveratrol + 4 CO2 + 4 CoA
- Stilbene synthase 2 (EC 2.3.1.95), 1 protein: 4-coumaroyl-CoA + 3 malonyl-CoA + 3 H(+) = trans-resveratrol + 4 CO2 + 4 CoA
- Stilbene synthase 4 (EC 2.3.1.95), 1 protein: 4-coumaroyl-CoA + 3 malonyl-CoA + 3 H(+) = trans-resveratrol + 4 CO2 + 4 CoA
- Stilbene synthase 5 (EC 2.3.1.95), 1 protein: 4-coumaroyl-CoA + 3 malonyl-CoA + 3 H(+) = trans-resveratrol + 4 CO2 + 4 CoA
- Stilbene synthase 6 (EC 2.3.1.95), 1 protein: 4-coumaroyl-CoA + 3 malonyl-CoA + 3 H(+) = trans-resveratrol + 4 CO2 + 4 CoA
